Diethylstilbestrol
organism not stated, Comparative Toxicogenomics Database, MeSH D004054

Diethylstilbestrol binds to protein:
- AR (PMID 25349334)
- ESR1 (PMID 12463546)
- TTR (PMID 15469931)

Diethylstilbestrol affects the activity of protein:
- ESR2 (PMID 20926581)

Interactions in context:
- Diethylstilbestrol binds to and results in decreased activity of ESRRA protein (PMID 16515477)
- Diethylstilbestrol binds to and results in decreased activity of ESRRB protein (PMID 16515477)
- Diethylstilbestrol binds to and results in decreased activity of ESRRG protein (PMID 16515477)
- Diethylstilbestrol inhibits the reaction [Dihydrotestosterone results in increased expression of KLK3 mRNA] (PMID 15955889)
- Diethylstilbestrol inhibits the reaction [Acids results in decreased folding of TTR protein] (PMID 15469931)
- Diethylstilbestrol inhibits the reaction [Thyroxine binds to TTR protein] (PMID 15469931)

Effects on cell and tissue processes:
- Diethylstilbestrol results in increased positive regulation of intracellular estrogen receptor signaling pathway (PMID 30192161)
